ANXA6-overexpressing macrophages promote macrophage pyroptosis via NFKB/ROS signaling, which promotes macrophage M1 polarization
ANXA6 Overexpression Causes Abnormal Decidual Macrophage-Trophoblast Crosstalk in Recurrent Spontaneous Abortion. Xin Chen, et al. Int J Biol Sci. 2025;21(12). PMC12435268, F9

ANXA6-overexpressing macrophages promote macrophage pyroptosis via NF-κB/ROS signaling, which promotes macrophage M1 polarization. In addition, ANXA6-overexpressing macrophages inhibited trophoblast migration, invasion, and EMT by secreting TNF-α to suppress the PI3K/AKT pathway

Possible Homo sapiens genes, matched automatically to the figure's text: ANXA6, NLRP3, GSDMD, CDH1, CDH2
